# hsa-miR-548ay-3p

Organism: Mus musculus
Source: miRTarBase
Content: experimentally tested microRNA to target interactions; genes are those of the organism named

Weak evidence from HITS-CLIP聽, PMID 24038734 (1):
Ccdc117
